# 7,9,9'-tricis-neurosporene:quinone oxidoreductase
KEGG reaction R09658

Equation:
7,9,9'-tricis-Neurosporene + Quinone <=> 7,9,7',9'-tetracis-Lycopene + Hydroquinone

Compounds:
  Quinone (C15602)
  Hydroquinone (C15603)
  7,9,7',9'-tetracis-Lycopene (C15858, C40H56)
  7,9,9'-tricis-Neurosporene (C19759, C40H58)

Substrate-product pairs:
  7,9,7',9'-tetracis-Lycopene / 7,9,9'-tricis-Neurosporene (RC01214)

Pathways:
  Carotenoid biosynthesis (map00906)
  Metabolic pathways (map01100)
  Biosynthesis of secondary metabolites (map01110)

Modules:
  Lycopene biosynthesis, geranylgeranyl-PP => lycopene (M00097)

Enzymes:
  1.14.99.31 Transferred to (EC 1.3.5.6)

Orthologs:
  zeta-carotene desaturase (ZDS, crtQ, K00514): Arabidopsis ZDS

Comment:
  9,9'-dicis-zeta-carotene desaturase
  the second step of two-step reaction (see R07511, R09656+R09658)
  following after R09656

Cross-references:
  RHEA: 30966
